Organism: Thermoplasma acidophilum (strain ATCC 25905 / DSM 1728 / JCM 9062 / NBRC 15155 / AMRC-C165)

Sub-pathway: D-glyceraldehyde 3-phosphate and acetaldehyde from 2-deoxy-alpha-D-ribose 1-phosphate
Step 2 of 2: Deoxyribose-phosphate aldolase, gene deoC (Ta0684), UniProt Q9HKB7, EC 4.1.2.4
  2-deoxy-D-ribose 5-phosphate = D-glyceraldehyde 3-phosphate + acetaldehyde [RHEA:12821]
  Location: Cytoplasm
  Evidence for the pathway: by sequence model

Pathway: 2-deoxy-D-ribose 1-phosphate degradation (carbohydrate degradation) in Thermoplasma acidophilum (strain ATCC 25905 / DSM 1728 / JCM 9062 / NBRC 15155 / AMRC-C165).
